References for The Membrane permeabilizing Peptide, Moricin (Moricin) Family (TC 1.C.114)

Dai, H., S. Rayaprolu, Y. Gong, R. Huang, O. Prakash, and H. Jiang. (2008). Solution structure, antibacterial activity, and expression profile of Manduca sexta moricin. J Pept Sci 14: 855-863.
Hara, S. and M. Yamakawa. (1995). Moricin, a novel type of antibacterial peptide isolated from the silkworm, Bombyx mori. J. Biol. Chem. 270: 29923-29927.